Equation: 3-hydroxyphenylacetate + NADPH + O2 + H(+) = homogentisate + NADP(+) + H2O
Left side:
- 3-hydroxyphenylacetate: CHEBI:58149; formula C8H7O3, charge -1; SMILES O=C([O-])Cc1cccc(O)c1
- NADPH [NADPH(4−)]: CHEBI:57783; formula C21H26N7O17P3, charge -4; SMILES NC(=O)C1=CN([C@@H]2O[C@H](COP(=O)([O-])OP(=O)([O-])OC[C@H]3O[C@@H](n4cnc5c(N)ncnc54)[C@H](OP(=O)([O-])[O-])[C@@H]3O)[C@@H](O)[C@H]2O)C=CC1
- O2 [dioxygen]: CHEBI:15379; formula O2, charge 0; SMILES O=O
- H(+) [hydron]: CHEBI:15378; formula H, charge 1; SMILES [H+]
Right side:
- homogentisate: CHEBI:16169; formula C8H7O4, charge -1; SMILES O=C([O-])Cc1cc(O)ccc1O
- NADP(+) [NADP(3−)]: CHEBI:58349; formula C21H25N7O17P3, charge -3; SMILES NC(=O)c1ccc[n+]([C@@H]2O[C@H](COP(=O)([O-])OP(=O)([O-])OC[C@H]3O[C@@H](n4cnc5c(N)ncnc54)[C@H](OP(=O)([O-])[O-])[C@@H]3O)[C@@H](O)[C@H]2O)c1
- H2O [water]: CHEBI:15377; formula H2O, charge 0; SMILES O
Reaction SMILES (left to right): O=C([O-])CC1=CC(O)=CC=C1.NC(=O)C1=CN([C@@H]2O[C@H](COP(=O)([O-])OP(=O)([O-])OC[C@H]3O[C@@H](N4C=NC5=C4N=CN=C5N)[C@H](OP(=O)([O-])[O-])[C@@H]3O)[C@@H](O)[C@H]2O)C=CC1.O=O.[H+]>>O=C([O-])CC1=CC(O)=CC=C1O.NC(=O)C1=CC=C[N+]([C@@H]2O[C@H](COP(=O)([O-])OP(=O)([O-])OC[C@H]3O[C@@H](N4C=NC5=C4N=CN=C5N)[C@H](OP(=O)([O-])[O-])[C@@H]3O)[C@@H](O)[C@H]2O)=C1.[H]O[H]
Status: approved, chemically balanced.

Enzymes curated in Swiss-Prot (1 proteins, 1 organisms):
- Aspergillus nidulans (Emericella nidulans): phacB (Q078T0; experimental; PMID:10329644, PMID:17189487)

Literature: PMID:17189487, PMID:10329644

Enzyme classification: EC 1.14.13.63, 3-hydroxyphenylacetate 6-hydroxylase
Gene Ontology function: GO:0047094 3-hydroxyphenylacetate 6-hydroxylase activity
Cross-references: MetaCyc 1.14.13.63-RXN; KEGG R02517
Rhea entry RHEA:22204.
